Summary of major impacts of challenge with Vibrio coralliilyticus RE22 and probiotic treatments with Bacillus pumilus RI06–95 and Phaoebacter inhibens S4 on Crassostrea virginica larval immune responses
Contrasting Immunomodulatory Effects of Probiotic and Pathogenic Bacteria on Eastern Oyster, Crassostrea Virginica, Larvae. Tejashree H. Modak, et al. Vaccines (Basel). 2020 Dec;8(4):588. PMC7720132, Figure 6

Summary of major impacts of challenge with Vibrio coralliilyticus RE22 and probiotic treatments with Bacillus pumilus RI06–95 and Phaoebacter inhibens S4 on Crassostrea virginica larval immune responses. (A) Exposure of larvae to probionts S4 and RI induced the expression of a large variety of immune genes, suggesting a strong immune response comprising pathogen recognition through a variety of PRRs with upregulation of several TLRs, lectins, and LRRs, activation of immune signaling pathways (e.g., TLR, NF-kB, MAPK, JAK-STAT and cGAS-STING), and upregulation of an arsenal of immune effectors (mucins, serine protease inhibitors, and perforin-2). DEGs also suggest modulation of cell death pathways and inflammation. (B) In contrast, in response to challenge with RE22, only a few immune receptors were upregulated, and several signaling molecules in the NF-kB pathway were downregulated (e.g., myd88 and tak1), suggesting inactive immune signaling pathways resulting in lack of immune effectors. Upregulation of stress-related genes cox3 and hsp12a suggest increased metabolic demand. Response showed absence of transcripts coding for antioxidant enzymes to combat oxidative stress. Purple represents gene upregulation, gold downregulation, and grey no change in expression.

Candidate Homo sapiens genes, from OCR of the figure and alias matching: TRAF6, MKKS, CAT, ATG9A
